# Protocadherin-12 (gene PCDH12, UniProt Q9NPG4, HMDBP07869, locus 5q31); also called VE-cad-2, VE-cadherin-2, Vascular cadherin-2, Vascular endothelial cadherin-2

Organism: Homo sapiens
Location: Cell membrane; Single-pass type I membrane protein; Cell junction
General function: Involved in calcium ion binding
Specific function: Cellular adhesion molecule that may play an important role in cell-cell interactions at interendothelial junctions. Promotes homotypic calcium dependent aggregation and adhesion and clusters at intercellular junctions. Unable to bind to catenins, weakly associates with the cytoskeleton
Domains: Cadherin (PF00028), Cadherin_2 (PF08266)

## Associated metabolites
Calcium

## Gene Ontology
Component: cell part; membrane; plasma membrane
Function: ion binding; cation binding; metal ion binding; binding; calcium ion binding
Process: cellular process; cell adhesion; cell-cell adhesion; homophilic cell adhesion

## References
PMID 14702039, PMID 12975309, PMID 10716726, PMID 11063261